Phosphoserine
Salmo salar, Comparative Toxicogenomics Database, MeSH D010768

Effects on cell and tissue processes:
- [Dichlorodiphenyl Dichloroethylene affects regulation of cellular amino acid metabolic process] which results in decreased abundance of Phosphoserine, in Hepatocytes, Cells, Cultured (PMID 29148584)
